Sdhb, succinate dehydrogenase complex, subunit B, iron sulfur (Ip) (Rattus norvegicus)

Lipid-related gene in the LIPID MAPS Proteome Database (LMP013163). Gene ID 298596. UniProt P21913.

Alternate names: succinate dehydrogenase [ubiquinone] iron-sulfur subunit, mitochondrial; ip; iron-sulfur subunit of complex II;
Map Location: 5q36
EC Number: 1.3.5.1
Catalytic Activity: Succinate + a quinone = fumarate + a quinol.
Cofactor: Name=[2Fe-2S] cluster; Xref=ChEBI:CHEBI:49601; Evidence= ; Note=Binds 1 [2Fe-2S] cluster. ;
Cofactor: Name=[3Fe-4S] cluster; Xref=ChEBI:CHEBI:21137; Evidence= ; Note=Binds 1 [3Fe-4S] cluster. ;
Cofactor: Name=[4Fe-4S] cluster; Xref=ChEBI:CHEBI:49883; Evidence= ; Note=Binds 1 [4Fe-4S] cluster. ;
Function: Iron-sulfur protein (IP) subunit of succinate dehydrogenase (SDH) that is involved in complex II of the mitochondrial electron transport chain and is responsible for transferring electrons from succinate to ubiquinone (coenzyme Q)
Pathway: Carbohydrate metabolism; tricarboxylic acid cycle; fumarate from succinate (eukaryal route): step 1/1.
Similarity: Belongs to the succinate dehydrogenase/fumarate reductase iron-sulfur protein family
Similarity: Contains 1 2Fe-2S ferredoxin-type domain
Similarity: Contains 1 4Fe-4S ferredoxin-type domain
Subcellular Location: Mitochondrion inner membrane ; Peripheral membrane protein ; Matrix side .
Subunit: Component of complex II composed of four subunits: the flavoprotein (FP) SDHA, iron-sulfur protein (IP) SDHB, and a cytochrome b560 composed of SDHC and SDHD
KEGG pathways: Alzheimer's disease; Carbon metabolism; Citrate cycle (TCA cycle); Citrate cycle (TCA cycle, Krebs cycle); Citrate cycle, second carbon oxidation, 2-oxoglutarate => oxaloacetate; Huntington's disease; Metabolic pathways; Non-alcoholic fatty liver disease (NAFLD); Oxidative phosphorylation; Parkinson's disease; Succinate dehydrogenase (ubiquinone)
Reactome pathways: Citric acid cycle (TCA cycle); Metabolism; Pyruvate metabolism and Citric Acid (TCA) cycle; Respiratory electron transport; Respiratory electron transport, ATP synthesis by chemiosmotic coupling, and heat production by uncoupling proteins.; The citric acid (TCA) cycle and respiratory electron transport
GO function: 2 iron, 2 sulfur cluster binding (ISS); 3 iron, 4 sulfur cluster binding (ISS); 4 iron, 4 sulfur cluster binding (ISS); electron carrier activity (IEA); metal ion binding (IEA); succinate dehydrogenase (ubiquinone) activity (IMP); ubiquinone binding (ISS)
GO process: respiratory electron transport chain (IMP); succinate metabolic process (IMP); tricarboxylic acid cycle (IEA)
GO component: extracellular vesicular exosome (IEA); mitochondrial inner membrane (ISS); mitochondrial respiratory chain complex II (ISS)
Domains: 2Fe-2S ferredoxin, iron-sulphur binding site; 2Fe-2S ferredoxin-type domain; 4Fe-4S ferredoxin, iron-sulphur binding, conserved site; 4Fe-4S ferredoxin-type, iron-sulphur binding domain; Alpha-helical ferredoxin; Beta-grasp domain; Succinate dehydogenase/fumarate reductase N-terminal; Succinate dehydrogenase/fumarate reductase iron-sulphur protein